Pathway figure: Intracellular signal transduction of adipokines and insulin resistance
Paper: Characterization and Treatment of Inflammation and Insulin Resistance in Obese Adipose Tissue. Zhenhua Lu, et al. Diabetes Metab Syndr Obes. 2020;13:3449-3460. PMC7535138, F2
Possible Homo sapiens genes, matched automatically to the figure's text: LEPR, IRS1, SOCS3, STAT3
Possible Mus musculus genes, matched automatically to the figure's text: Lepr, Socs3, Stat3

Caption: Intracellular signal transduction of adipokines and insulin resistance. In obese adipose tissue, inflammatory factors IL-1 and TNF-α can enter cells through the JNK/AP-1 and IKK/NF-κB signaling pathways, which increases the transcription of adipokines MCP-1, recruits more pro-inflammatory immune cells, and produces more inflammatory factors IL-1 and TNF-α; they can also directly inhibit the phosphorylation of IRS-1, leading to insulin resistance. Leptin and IL-6 can increase the expression of suppressor of cytokine signaling 3(SOCS3) through the JAK-STAT3 signaling pathway, and also inhibit the phosphorylation of IRS-1. Adiponectin and leptin can directly activate glucose transporters through the AMPK pathway and increase insulin sensitivity. Arrows express promotion, T-bar represent inhibition.
